A glycan

Properties
- Composition: (Cho)4 (DAG)1 (FucNAc4N)2 (GalNAc)4 (Glc)3 (Rib-ol)2 (*)1 (P)6

Reactions
- G13202 + alpha-Glc-DAG <=> G13203 + di-trans,poly-cis-Undecaprenyl diphosphate (R12905)

Pathways
- Teichoic acid biosynthesis (map00552)

The glycan described above: (Cho)4 (DAG)1 (FucNAc4N)2 (GalNAc)4 (Glc)3 (Rib-ol)2 (*)1 (P)6
KEGG glycan G13203

References
- Hess N et al. Lipoteichoic acid deficiency permits normal growth but impairs virulence of Streptococcus pneumoniae. Nat Commun 8:2093 (2017) PMID:29233962
